EC 3.2.1.2: beta-amylase (BRENDA) (part 5 of 6)
Reaction: Hydrolysis of (1->4)-alpha-D-glucosidic linkages in polysaccharides so as to remove successive maltose units from the non-reducing ends of the chains

Protein in Solanum tuberosum: studied in [Vikso-Nielsen 1997, Kaplan 2006]
Natural substrates and products in Solanum tuberosum: starch + H2O -> maltose + ? [Kaplan 2006]
Substrates and products in Solanum tuberosum: amylopectin + H2O -> beta-maltose + ? [Vikso-Nielsen 1997]; amylose + H2O -> beta-maltose [Vikso-Nielsen 1997]; p-nitrophenyl alpha-D-glucopyranoside + H2O -> p-nitrophenol + D-glucose [Vikso-Nielsen 1997]; p-nitrophenylmaltopentaoside + H2O -> ? [Vikso-Nielsen 1997]; starch + H2O -> maltose + ? (potato starch) [Vikso-Nielsen 1997]
Inhibitors (-) in Solanum tuberosum: alpha-cyclodextrin [Vikso-Nielsen 1997]; beta-cyclodextrin [Vikso-Nielsen 1997]
KM in Solanum tuberosum: 0.73 mM for p-nitrophenylmaltopentaoside [Vikso-Nielsen 1997]
Specific activity in Solanum tuberosum: 5 µmol/min/mg [Vikso-Nielsen 1997]
Localisation in Solanum tuberosum: chloroplast (stroma of mesophyll cell chloroplasts) [Kaplan 2006]; chloroplast stroma [Kaplan 2006]
Source tissue in Solanum tuberosum: leaf [Vikso-Nielsen 1997, Kaplan 2006]; mesophyll [Kaplan 2006]
Variants in Solanum tuberosum: chloroplast-localized enzyme downregulation by expression of antisense mRNA results in a starch-excess phenotype in leaves compared to wild-type plants [Kaplan 2006]
Subunits in Solanum tuberosum: dimer (2 * 56000, SDS-PAGE) [Vikso-Nielsen 1997]
Molecular weight in Solanum tuberosum: 56000 Da (2 * 56000, SDS-PAGE) [Vikso-Nielsen 1997]; 111000 Da (gel filtration) [Vikso-Nielsen 1997]
pH optimum in Solanum tuberosum: 6.5 (hydrolysis of p-nitrophenylmaltopentaoside) [Vikso-Nielsen 1997]
Temperature optimum in Solanum tuberosum: 40 °C (hydrolysis of p-nitrophenylmaltopentaoside) [Vikso-Nielsen 1997]
Thermal stability in Solanum tuberosum: 40 °C (unstable above) [Vikso-Nielsen 1997]
Names used in Solanum tuberosum: BMY [Kaplan 2006]

Protein in Aspergillus nidulans: studied in [Chatterjee 1988]; strains 45 and MNU82 [Ray 2004]
Reaction and mechanism in Aspergillus nidulans: (alpha-D-glucopyranosyl-(1-4))n-alpha-D-glucopyranose + H2O = (alpha-D-glucopyranosyl-(1-4))n-2-alpha-D-glucopyranose + alpha-D-glucopyranosyl-(1-4)-beta-D-glucopyranose (mode of action of the exo-amylase) [Ray 2004]
Natural substrates and products in Aspergillus nidulans: starch + H2O -> ? [Ray 2004]
Substrates and products in Aspergillus nidulans: starch + H2O -> ? (starch substrate of different sources, e.g. wheat, wheat bran, rice bran, the enzyme from strain MNU82 utilizes raw and cooked starch) [Ray 2004]
Inhibitors (-) in Aspergillus nidulans: 4-chloromercuribenzoate (inactivation, the enzyme can be reactivated by L-cysteine) [Ray 2004]
Specific activity in Aspergillus nidulans: strain 45 [Ray 2004]
Localisation in Aspergillus nidulans: extracellular [Chatterjee 1988]
Source tissue in Aspergillus nidulans: optimal cultivation conditions, overview [Ray 2004]
Post-translational modification in Aspergillus nidulans: glycoprotein (0.8% carbohydrate) [Chatterjee 1988]
pH optimum in Aspergillus nidulans: 7-7.5 [Chatterjee 1988]; 5.5-7 (enzyme from strain 45) [Ray 2004]; 6.5 (enzyme from strain MNU82) [Ray 2004]
pH range in Aspergillus nidulans: 5-8 (pH 5.0: about 55% of maximal activity, pH 8.0: about 60% of maximal activity) [Chatterjee 1988]
Temperature optimum in Aspergillus nidulans: 60 °C [Chatterjee 1988, Ray 2004]
Temperature range in Aspergillus nidulans: 50-70 °C (50°C: about 55% of maximal activity, 70°C: about 70% of maximal activity) [Chatterjee 1988]
pH stability in Aspergillus nidulans: 4-8 (50°C, 1 h, enzyme retains more than 80% of the activity) [Chatterjee 1988]; 6.5-7.5 (50°C, 1 h, stable) [Chatterjee 1988]
Thermal stability in Aspergillus nidulans: 50 °C (1 h, stable) [Chatterjee 1988]; 55 °C (1 h, 20% loss of activity) [Chatterjee 1988]; 60 °C (40 min, stable) [Chatterjee 1988]

Protein in Vicia faba: studied in [Chapman 1972]
Substrates and products in Vicia faba: amylodextrin + H2O -> ? [Chapman 1972]; maltodextrin + H2O -> maltose (maltodextrins with chain length from 9 to 198 glucose residues; product: and very small amounts of glucose and maltotriose) [Chapman 1972]; starch + H2O -> maltose + ? (soluble) [Chapman 1972]
KM in Vicia faba: the Km-value for linear maltodextrins decreases with chain-lengths up to about 50 glucose units and with longer chain lengths it remains constant at about 0.14 mM [Chapman 1972]; 0.13-0.17 mM for amylodextrin (chain lengths geater than 50) [Chapman 1972]; 0.16 mM for maltodextrin (with 50 glucose equivalents per chain) [Chapman 1972]; 0.17 mM for maltodextrin (with 98 glucose equivalents per chain) [Chapman 1972]; 0.36 mM for maltodextrin (with 31 glucose equivalents per chain) [Chapman 1972]; 0.67 mM for maltodextrin (with 16 glucose equivalents per chain) [Chapman 1972]; 1.3 mM for maltodextrin (with 9 glucose equivalents per chain) [Chapman 1972]
Specific activity in Vicia faba: 100 µmol/min/mg [Chapman 1972]
Source tissue in Vicia faba: leaf [Chapman 1972]
Subunits in Vicia faba: tetramer (4 * 26000, SDS-PAGE) [Chapman 1972]
Molecular weight in Vicia faba: 26000 Da (4 * 26000, SDS-PAGE) [Chapman 1972]; 110000 Da (gel filtration, sucrose density gradient centrifugation, ultracentrifugation) [Chapman 1972]
pH optimum in Vicia faba: 6 [Chapman 1972]
pH range in Vicia faba: 3-9 (pH 3.0: about 70% of maximal activity, pH 9.0: about 15% of maximal activity) [Chapman 1972]
Stability in Vicia faba: repeated freezing and thawing results in a large loss of activity [Chapman 1972]
Storage in Vicia faba: 3°C, in presence of 0.05 M beta-mercaptoethanol, 50% loss of activity after 1 week [Chapman 1972]

Protein in Entamoeba invadens: studied in [Serafimova 1996]
Substrates and products in Entamoeba invadens: 4-nitrophenyl-maltoheptaoside + H2O -> ? [Serafimova 1996]; amylopectin + H2O -> beta-maltose + ? (product: and limit dextrin) [Serafimova 1996]; amylose + H2O -> beta-maltose [Serafimova 1996]; glycogen + H2O -> beta-maltose (product: and limit dextrin) [Serafimova 1996]; no activity with pullulan [Serafimova 1996]
Metals and ions in Entamoeba invadens: 2-mercaptoethanol (activates) [Serafimova 1996]; cysteine (activates) [Serafimova 1996]; dithiothreitol (activates) [Serafimova 1996]
Inhibitors (-) in Entamoeba invadens: Hg2+ [Serafimova 1996]; PCMB [Serafimova 1996]
Specific activity in Entamoeba invadens: 65.1 µmol/min/mg [Serafimova 1996]
Source tissue in Entamoeba invadens: trophozoite [Serafimova 1996]
Subunits in Entamoeba invadens: monomer (1 * 45000, SDS-PAGE) [Serafimova 1996]
Molecular weight in Entamoeba invadens: 45000 Da (gel filtration) [Serafimova 1996]
pH optimum in Entamoeba invadens: 5.5 (degradation of glycogen) [Serafimova 1996]
pH range in Entamoeba invadens: 3-7.2 (50% of maximal activity at pH 3.0 and pH 7.2, degradation of glycogen) [Serafimova 1996]
Temperature optimum in Entamoeba invadens: 42 °C (degradation of glycogen) [Serafimova 1996]
Temperature range in Entamoeba invadens: 29-41 °C (75% of maximal activity at 29°C and at 41°C) [Serafimova 1996]
Storage in Entamoeba invadens: 4°C, stable for 3 weeks [Serafimova 1996]

Protein in Curculigo pilosa: studied in [Dicko 1999]
Substrates and products in Curculigo pilosa: amylopectin + H2O -> maltose + ? [Dicko 1999]; amylose + H2O -> maltose + ? [Dicko 1999]; p-nitrophenylmaltopentaoside + H2O -> ? [Dicko 1999]; starch + H2O -> maltose + ? (soluble) [Dicko 1999]; starch + H2O -> maltose + ? (raw starch from wheat, corn, potato and rice) [Dicko 1999]
Inhibitors (-) in Curculigo pilosa: PCMB [Dicko 1999]
kcat in Curculigo pilosa: 550 s-1 for amylopectin [Dicko 1999]; 2400 s-1 for amylose [Dicko 1999]; 5460 s-1 for starch (from potato) [Dicko 1999]; 6540 s-1 for starch (soluble starch) [Dicko 1999]
pH optimum in Curculigo pilosa: 5 [Dicko 1999]
Temperature optimum in Curculigo pilosa: 55 °C [Dicko 1999]
pH stability in Curculigo pilosa: 4.5-7.5 (30°C, 1.5 h, stable) [Dicko 1999]
Thermal stability in Curculigo pilosa: 55 °C (2 h, in presence of substrate, stable) [Dicko 1999]; 65 °C (1.5 h, retains about 80% of its activity) [Dicko 1999]
Application in Curculigo pilosa: nutrition (traditional use in the manufacture of infant food and sorghum beer in Burkina Faso) [Dicko 1999]

Protein in Abrus precatorius: harvested in Ngaoundere, Adamawa, region in Northern Cameroon [Sagu 2015]
KM in Abrus precatorius: Km and Vmax values are 79.37mg/ml and 5.13 U/ml, respectively, at 50°C, pH 6.0, Michaelis-Menten kinetics [Sagu 2015]
Specific activity in Abrus precatorius: 3.79 µmol/min/mg (crude enzyme extract, pH 6.0, 50°C) [Sagu 2015]; 19.99 µmol/min/mg (TPP-interfacial precipitate enzyme after dialysis and lyophilisation, pH 6.0, 50°C) [Sagu 2015]; 24.59 µmol/min/mg (TPP-interfacial precipitate enzyme after dialysis, pH 6.0, 50°C) [Sagu 2015]; 38.24 µmol/min/mg (TPP-interfacial precipitate enzyme, pH 6.0, 50°C) [Sagu 2015]
Source tissue in Abrus precatorius: stem [Sagu 2015]
Subunits in Abrus precatorius: x * 60100, SDS-PAGE [Sagu 2015]
pH optimum in Abrus precatorius: 6-6.5 (native enzyme) [Sagu 2015]
Temperature optimum in Abrus precatorius: 70 °C (native enzyme) [Sagu 2015]
Thermal stability in Abrus precatorius: 65 °C (purified native enzyme, pH 6.0-6.5, stable up to) [Sagu 2015]
Purification in Abrus precatorius: native enzyme enriched fraction from powdered stems of Abrus precatorius using a three-phase partitioning method and a Doehlert design with 3 variables (ratio of crude extract/t-butanol, the ammonium sulfate saturation and pH). Data fitting in a second-order polynomial model and parameters optimization to enrich beta-amylase. Optimal conditions are: a ratio of crude extract/tert-butanol of 0.87 v/v, saturation in ammonium sulfate of 49.46% w/v, and a pH of 5.2. An activity recovery of 156.2% and a purification factor of 10.17 are found. Next steps are dialysis and lyophilisation [Sagu 2015]
Application in Abrus precatorius: industry (amylases are important industrial enzymes used in starch liquefaction to produce glucose, fructose and maltose and also in brewing, baking, textile, paper, detergent and sugar industries) [Sagu 2015]

Protein in Sinapis alba: studied in [Subbaramaiah 1990]
Substrates and products in Sinapis alba: amylose + H2O -> beta-maltose [Subbaramaiah 1990]
Inhibitors (-) in Sinapis alba: Ag+ (AgNO3) [Subbaramaiah 1990]; alpha-cyclodextrin [Subbaramaiah 1990]; Cu2+ (CuSO4) [Subbaramaiah 1990]; Hg2+ (HgCl2) [Subbaramaiah 1990]; NEM [Subbaramaiah 1990]; PCMB [Subbaramaiah 1990]
KM in Sinapis alba: Km with amylase is 0.24% [Subbaramaiah 1990]
Source tissue in Sinapis alba: cotyledon [Subbaramaiah 1990]
Subunits in Sinapis alba: monomer (1 * 58000, SDS-PAGE) [Subbaramaiah 1990]
Molecular weight in Sinapis alba: 58000 Da (gel filtration) [Subbaramaiah 1990]

Protein in Dioscorea batatus: cultivar ichoimo [Arai 1991]
Substrates and products in Dioscorea batatus: no activity with cyclodextrins [Arai 1991]; starch + H2O -> maltose + ? (soluble; product: beta-maltose) [Arai 1991]
Specific activity in Dioscorea batatus: 161 µmol/min/mg [Arai 1991]
Subunits in Dioscorea batatus: x * 60000, SDS-PAGE [Arai 1991]
Molecular weight in Dioscorea batatus: 60000 Da (x * 60000, SDS-PAGE) [Arai 1991]
pH optimum in Dioscorea batatus: 6 [Arai 1991]
pH range in Dioscorea batatus: 3-7.5 (no activity below pH 3.0 and above pH 7.5) [Arai 1991]; 4-7 (pH 4.0: about 25% of maximal activity, pH 7.0: about 50% of maximal activity) [Arai 1991]
Temperature optimum in Dioscorea batatus: 55 °C [Arai 1991]
Temperature range in Dioscorea batatus: 40-60 °C (40°C: about 30% of maximal activity, 60°C: about 50% of maximal activity) [Arai 1991]
pH stability in Dioscorea batatus: 4.3-8.5 (30°C, 60 min, stable) [Arai 1991]

Protein in Brettanomyces naardenensis: studied in [Ray 2004]
Reaction and mechanism in Brettanomyces naardenensis: (alpha-D-glucopyranosyl-(1-4))n-alpha-D-glucopyranose + H2O = (alpha-D-glucopyranosyl-(1-4))n-2-alpha-D-glucopyranose + alpha-D-glucopyranosyl-(1-4)-beta-D-glucopyranose (mode of action of the exo-amylase) [Ray 2004]
Natural substrates and products in Brettanomyces naardenensis: starch + H2O -> ? [Ray 2004]
Substrates and products in Brettanomyces naardenensis: starch + H2O -> ? (starch substrate of different sources, e.g. wheat, wheat bran, rice bran) [Ray 2004]
Inhibitors (-) in Brettanomyces naardenensis: Ag+ [Ray 2004]; Cu2+ [Ray 2004]; Hg2+ [Ray 2004]
Localisation in Brettanomyces naardenensis: extracellular (partially cell-bound) [Ray 2004]; periplasm [Ray 2004]
Source tissue in Brettanomyces naardenensis: optimal cultivation conditions, overview [Ray 2004]
pH optimum in Brettanomyces naardenensis: 5 [Ray 2004]
Temperature optimum in Brettanomyces naardenensis: 45 °C [Ray 2004]

Protein in Sorghum sp.: cultivar ICSV 111 [Badau 2006]; 50 varieties [Dicko 2006]
Natural substrates and products in Sorghum sp.: starch + H2O -> maltose + ? [Badau 2006]; amylopectin + H2O -> maltose + ? (from starch, preferred substrate) [Dicko 2006]; amylose + H2O -> maltose (from starch) [Dicko 2006]
Substrates and products in Sorghum sp.: starch + H2O -> maltose + ? (Sorghum starch, gelatinization temperature is 70-75°C) [Badau 2006]
Specific activity in Sorghum sp.: 45.95 µmol/min/mg (96 h germination, the enzyme activity increases progressively during seed germination, overview) [Badau 2006]; different increase in activities during seed germination in the different Sorghum sp. varieties, overview [Dicko 2006]
Source tissue in Sorghum sp.: seed (the enzyme activity increases progressively during seed germination) [Badau 2006]; seed (germinating, different activities during germination in the different Sorghum sp. varieties, overview) [Dicko 2006]
Temperature optimum in Sorghum sp.: 25 °C (assay at) [Badau 2006]
Application in Sorghum sp.: nutrition (the knowledge about beta-amylase activities in different Sorghum varieties can be used as markers in selection of varieties for production of food, e.g. of infant porridge) [Dicko 2006]

Protein in Pyrococcus furiosus: PF0870 (Q8U2G5) [Comfort 2008]
Substrates and products in Pyrococcus furiosus: 4-nitrophenyl alpha-D-galactoside + H2O -> 4-nitrophenol + D-galactose [Comfort 2008]; 4-nitrophenyl alpha-maltopyranoside + H2O -> 4-nitrophenol + alpha-maltopyranose [Comfort 2008]; glycogen + H2O -> ? (the enzyme is specific for short alpha-glucans. Similar responses to maltose, glycogen, and starch but not to pullulan) [Comfort 2008]; maltose + H2O -> ? (the enzyme is specific for short alpha-glucans. Similar responses to maltose, glycogen, and starch but not to pullulan) [Comfort 2008]; the enzyme does not hydrolyze starch, glycogen, pullulan or large maltooligosaccharides [Comfort 2008]; starch + H2O -> ? (the enzyme is specific for short alpha-glucans. Similar responses to maltose, glycogen, and starch but not to pullulan) [Comfort 2008]
Metals and ions in Pyrococcus furiosus: the presence or absence of various divalent cations or EDTA had a minimal effect on enzyme activity [Comfort 2008]
KM in Pyrococcus furiosus: 0.0827 mM for 4-nitrophenyl alpha-maltopyranoside (pH 7.0, 90°C) [Comfort 2008]
kcat in Pyrococcus furiosus: 962 s-1 for 4-nitrophenyl alpha-maltopyranoside (pH 7.0, 90°C) [Comfort 2008]
Names used in Pyrococcus furiosus: beta-amylase [Comfort 2008]; PF0870 [Comfort 2008]

Protein in Dioscorea oppositifolia: Thunb. [Chiba 2006]
Substrates and products in Dioscorea oppositifolia: starch + H2O -> beta-maltose + ? [Chiba 2006]
Source tissue in Dioscorea oppositifolia: tuber [Chiba 2006]
Subunits in Dioscorea oppositifolia: monomer (1 * 56000, SDS-PAGE) [Chiba 2006]
Molecular weight in Dioscorea oppositifolia: 56000 Da (1 * 56000, SDS-PAGE) [Chiba 2006]
pH optimum in Dioscorea oppositifolia: 5.6 [Chiba 2006]
pI in Dioscorea oppositifolia: 4.5 (chromatofocusing) [Chiba 2006]
pH stability in Dioscorea oppositifolia: 4-12 (4°C, 24 h, stable) [Chiba 2006]; 5 (2 months, about 80% loss of activity) [Chiba 2006]; 9.5 (2 months, 60% loss of activity) [Chiba 2006]
Thermal stability in Dioscorea oppositifolia: 45 °C (pH 7.5, 30 min, stable) [Chiba 2006]

Protein in Syncephalastrum racemosum: studied in [Ray 2004]
Reaction and mechanism in Syncephalastrum racemosum: (alpha-D-glucopyranosyl-(1-4))n-alpha-D-glucopyranose + H2O = (alpha-D-glucopyranosyl-(1-4))n-2-alpha-D-glucopyranose + alpha-D-glucopyranosyl-(1-4)-beta-D-glucopyranose (mode of action of the exo-amylase) [Ray 2004]
Natural substrates and products in Syncephalastrum racemosum: starch + H2O -> ? [Ray 2004]
Substrates and products in Syncephalastrum racemosum: starch + H2O -> ? (starch substrate of different sources, e.g. wheat, wheat bran, rice bran) [Ray 2004]
Metals and ions in Syncephalastrum racemosum: Ca2+ (activates) [Ray 2004]
Inhibitors (-) in Syncephalastrum racemosum: no inhibition by 4-chloromercuribenzoate, heavy metal ions, nor Schardinger dextrins [Ray 2004]
Source tissue in Syncephalastrum racemosum: optimal cultivation conditions, overview [Ray 2004]
pH optimum in Syncephalastrum racemosum: 5 [Ray 2004]
Temperature optimum in Syncephalastrum racemosum: 60 °C [Ray 2004]

Protein in Streptanthus tortuosus: studied in [Wang 1995]
Substrates and products in Streptanthus tortuosus: amylopectin + H2O -> beta-maltose + ? [Wang 1995]; amylose + H2O -> beta-maltose [Wang 1995]; glycogen + H2O -> beta-maltose (type III and type VIII) [Wang 1995]; starch + H2O -> maltose + ? (boiled) [Wang 1995]
Source tissue in Streptanthus tortuosus: phloem (tissue culture) [Wang 1995]
Subunits in Streptanthus tortuosus: x * 57000, SDS-PAGE [Wang 1995]
Molecular weight in Streptanthus tortuosus: 57000 Da (x * 57000, SDS-PAGE) [Wang 1995]

Protein in Cucumis sativus: studied in [Todaka 2007]
Substrates and products in Cucumis sativus: 4-nitrophenyl-maltopentaoside + H2O -> ? [Todaka 2007]
Source tissue in Cucumis sativus: cotyledon [Todaka 2007]
pI in Cucumis sativus: 5.7 (isoenzyme 50KCBA1, isoelectric focusing) [Todaka 2007]; 5.9 (isoenzyme 50KCBA2, isoelectric focusing) [Todaka 2007]; 6 (isoenzyme 50KCBA3, isoelectric focusing) [Todaka 2007]; 6.2 (isoenzyme 50KCBA4, isoelectric focusing) [Todaka 2007]; 6.4 (isoenzyme 50KCBA5, isoelectric focusing) [Todaka 2007]

Protein in Priestia megaterium B6: studied in [Ray 2000, Ray 1996, Ray 1994]
Substrates and products in Priestia megaterium B6: amylopectin + H2O -> ? (88% of the activity with starch) [Ray 2000]; amylose + H2O -> ? (79% of the activity with starch) [Ray 2000]; dextrin + H2O -> ? (13% of the activity with starch) [Ray 2000]; not: xylan, pullulan, cellulose, carboxymethyl cellulose [Ray 2000]; starch + H2O -> beta-maltose (best substrate, pure and low quality starches, maize starch, tapioca starch; product: maltose is the major end product, traces of maltooligosaccharides, no glucose as product) [Ray 2000]; starch + H2O -> maltose + ? [Ray 1994]

Protein in Chaerophyllum bulbosum: tuberous-rooted chervil [Geoffriau 2005]
Natural substrates and products in Chaerophyllum bulbosum: starch + H2O -> maltose + ? (in roots during storage, the starch hydrolysis at low temperatures is required for improvement of gustative quality of roots from tuberous-rooted chervil, at higher storage temperature the alpha-amylase activity is increased) [Geoffriau 2005]
Substrates and products in Chaerophyllum bulbosum: starch + H2O -> maltose + ? [Geoffriau 2005]
Activators (+) in Chaerophyllum bulbosum: low temperature of 4°C rapidly induces the enzyme activity [Geoffriau 2005]
Source tissue in Chaerophyllum bulbosum: root [Geoffriau 2005]
Temperature optimum in Chaerophyllum bulbosum: 4 °C (higher activity of beta-amylase at 4°C compared to 10-16 °C) [Geoffriau 2005]
Storage in Chaerophyllum bulbosum: the activity in roots at 4-16°C during storage is immediately increased after beginning [Geoffriau 2005]

Protein in Cenchrus sp.: pearl millet, several cultivars, overview [Badau 2006]
Natural substrates and products in Cenchrus sp.: starch + H2O -> maltose + ? [Badau 2006]
Substrates and products in Cenchrus sp.: starch + H2O -> maltose + ? (millet starch, gelatinization temperature is 61.1-68.7°C) [Badau 2006]
Specific activity in Cenchrus sp.: the enzyme activity increases progressively during seed germination, different cultivars, activity in phoshate buffer extracts, the activity is decreased in hot water extracts, and highly decreased in cold water extracts, overview the hot water extracts show higher activity due to gelatinization of the starch grains [Badau 2006]
Source tissue in Cenchrus sp.: seed (the enzyme activity increases progressively during seed germination) [Badau 2006]
pH optimum in Cenchrus sp.: 6 (assay at, phosphate buffer) [Badau 2006]
Temperature optimum in Cenchrus sp.: 25 °C (assay at) [Badau 2006]

Protein in Euphorbia esula: BAM1 (D0VBH4) [Chao 2010]
Natural substrates and products in Euphorbia esula: starch + H2O -> maltose + ? [Chao 2010]
Localisation in Euphorbia esula: cytosol (BAM1 also surrounds the amyloplasts in mature cells) [Chao 2010]
Source tissue in Euphorbia esula: bud (shoot tip of the bud) [Chao 2010]
Molecular weight in Euphorbia esula: 29000 Da (mature BAM1, SDS-PAGE) [Chao 2010]; 35000 Da (unprocessed BAM1, SDS-PAGE) [Chao 2010]
Names used in Euphorbia esula: BAM1 (isozyme) [Chao 2010]

Protein in Paenibacillus polymyxa No. 26-1: No. 26-1 [Sohn 1996]
Substrates and products in Paenibacillus polymyxa No. 26-1: amylopectin + H2O -> beta-maltose + ? [Sohn 1996]; amylose + H2O -> beta-maltose [Sohn 1996]; starch + H2O -> maltose + ? (soluble) [Sohn 1996]; starch + H2O -> maltose + ? (raw starch from corn and potato) [Sohn 1996]; starch + H2O -> maltose + ? (degradation of starch granules by the enzyme alone occurs at the equatorial grooves of lecticular granules) [Sohn 1996]

Protein in Nakazawaea holstii: studied in [Ray 2004]
Reaction and mechanism in Nakazawaea holstii: (alpha-D-glucopyranosyl-(1-4))n-alpha-D-glucopyranose + H2O = (alpha-D-glucopyranosyl-(1-4))n-2-alpha-D-glucopyranose + alpha-D-glucopyranosyl-(1-4)-beta-D-glucopyranose (mode of action of the exo-amylase) [Ray 2004]
Natural substrates and products in Nakazawaea holstii: starch + H2O -> ? [Ray 2004]
Substrates and products in Nakazawaea holstii: starch + H2O -> ? (starch substrate of different sources, e.g. wheat, wheat bran, rice bran) [Ray 2004]
Specific activity in Nakazawaea holstii: 0.475 µmol/min/mg [Ray 2004]
Source tissue in Nakazawaea holstii: optimal cultivation conditions, overview [Ray 2004]

Protein in Wickerhamomyces anomalus: studied in [Ray 2004]
Reaction and mechanism in Wickerhamomyces anomalus: (alpha-D-glucopyranosyl-(1-4))n-alpha-D-glucopyranose + H2O = (alpha-D-glucopyranosyl-(1-4))n-2-alpha-D-glucopyranose + alpha-D-glucopyranosyl-(1-4)-beta-D-glucopyranose (mode of action of the exo-amylase) [Ray 2004]
Natural substrates and products in Wickerhamomyces anomalus: starch + H2O -> ? [Ray 2004]
Substrates and products in Wickerhamomyces anomalus: starch + H2O -> ? (starch substrate of different sources, e.g. wheat, wheat bran, rice bran) [Ray 2004]
Specific activity in Wickerhamomyces anomalus: 0.45 µmol/min/mg [Ray 2004]
Source tissue in Wickerhamomyces anomalus: optimal cultivation conditions, overview [Ray 2004]

Protein in Mangifera indica: Linn. cv. Keitt [Peroni 2008]
Natural substrates and products in Mangifera indica: starch + H2O -> beta-maltose (beta-amylase is involved in starch degradation during mango ripening, which is clearly triggered by detachment from the mother-plant) [Peroni 2008]
Source tissue in Mangifera indica: fruit [Peroni 2008]; leaf [Peroni 2008]; seed [Peroni 2008]
Names used in Mangifera indica: beta-amylase [Peroni 2008]

Protein in Thermococcus sp. CL1: CL1_0868 (I3ZTN9) [Jeon 2014]
Substrates and products in Thermococcus sp. CL1: amylopectin + H2O -> maltose + ? (the enzyme only releases maltose from polymers such as soluble starch, amylopectin, and glycogen, while maltose is rarely detected from reaction with amylose and pullulan) [Jeon 2014]; glycogen + H2O -> maltose + ? (the enzyme only releases maltose from polymers such as soluble starch, amylopectin, and glycogen, while maltose is rarely detected from reaction with amylose and pullulan) [Jeon 2014]; maltopentaose + H2O -> 2 maltose + D-glucose (the enzyme displays dual hydrolysis activity toward alpha-1,4- and alpha-1,6-glycosidic linkages, the catalytic efficiency of 6-O-maltosyl-beta-cyclodextrin is 16fold higher than that of maltotriose. Compared to the kcat/Km value toward maltotriose, the values for longer substrates such as maltotetraose and maltopentaose are negligible) [Jeon 2014]; maltotetraose + H2O -> 2 maltose (the enzyme displays dual hydrolysis activity toward alpha-1,4- and alpha-1,6-glycosidic linkages, the catalytic efficiency of 6-O-maltosyl-beta-cyclodextrin is 16fold higher than that of maltotriose. Compared to the kcat/Km value toward maltotriose, the values for longer substrates such as maltotetraose and maltopentaose are negligible) [Jeon 2014]; maltotriose + H2O -> maltose + D-glucose (the enzyme displays dual hydrolysis activity toward alpha-1,4- and alpha-1,6-glycosidic linkages, the catalytic efficiency of 6-O-maltosyl-beta-cyclodextrin is 16fold higher than that of maltotriose. Compared to the kcat/Km value toward maltotriose, the values for longer substrates such as maltotetraose and maltopentaose are negligible) [Jeon 2014]

Protein in Triticum monococcum: studied in [Hidalgo 2013]
Source tissue in Triticum monococcum: aleurone layer (beta-amylase activity is uniformly shared by endosperm and bran) [Hidalgo 2013]; endosperm (beta-amylase activity is uniformly shared by endosperm and bran) [Hidalgo 2013]; beta-amylase activity is totally absent in the embryo/scutellum [Hidalgo 2013]; pericarp (beta-amylase activity is uniformly shared by endosperm and bran) [Hidalgo 2013]
Application in Triticum monococcum: nutrition (comparison of polyphenol oxidase, alpha-amylase and beta-amylase activities of Triticum monococcum, Triticum turgidum and Triticum aestivum. The species Triticum monococcum ssp. monococcum shows the highest polyphenol oxidase and the lowest alpha- and beta-amylase levels. Results demonstrate that several Triticum accessions have different enzymatic activities. Those accessions showing the most suitable enzymatic activities for the preparation of foods with the best technological quality should be used that also preserve the nutritional quality of the raw flour) [Hidalgo 2013]

Protein in Triticum turgidum: studied in [Hidalgo 2013]
Source tissue in Triticum turgidum: aleurone layer (beta-amylase activity is uniformly shared by endosperm and bran) [Hidalgo 2013]; endosperm (beta-amylase activity is uniformly shared by endosperm and bran) [Hidalgo 2013]; beta-amylase activity is totally absent in the embryo/scutellum [Hidalgo 2013]; pericarp (beta-amylase activity is uniformly shared by endosperm and bran) [Hidalgo 2013]
Application in Triticum turgidum: nutrition (comparison of polyphenol oxidase, alpha-amylase and beta-amylase activities of Triticum monococcum, Triticum turgidum and Triticum aestivum. Results demonstrate that several Triticum accessions have different enzymatic activities. Those accessions showing the most suitable enzymatic activities for the preparation of foods with the best technological quality should be used that also preserve the nutritional quality of the raw flour) [Hidalgo 2013]

References:
[Chatterjee 1988] Chatterjee, B.S.; Das, A. beta-Amylolytic activities of Emericella nidulans (Eidam) vuill (1988), Biotechnol. Lett., 10, 143-147.
[Chapman 1972] Chapman, G.W.; Pallas, J.E.; Mendicino, J. The hydrolysis of maltodextrins by a beta-amylase isolated from leaves of Vicia faba (1972), Biochim. Biophys. Acta, 276, 491-507.
[Subbaramaiah 1990] Subbaramaiah, K.; Sharma, R. Characterization of beta-amylase from Sinapis alba cotyledons (1990), Phytochemistry, 29, 1417-1419.
[Wang 1995] Wang, Q.; Monroe, J.; Sj๖lund, R.D. Identification and characterization of a phloem-specific beta-amylase (1995), Plant Physiol., 109, 743-750.
[Vikso-Nielsen 1997] Vikso-Nielsen, A.; Christensen, T.M.I.E.; Bojko, M.; Marcussen, J. Purification and characterization of beta-amylase from leaves of potato (Solanum tuberosum) (1997), Physiol. Plant., 99, 190-196.
[Arai 1991] Arai, T.; Kawabata, A.; Taniguchi, H. Purification and some properties of Ichoimo beta-amylase (1991), Agric. Biol. Chem., 55, 399-405.
[Serafimova 1996] Serafimova, F.; Franz, A.; Werries, E. Detection, purification and partial characterization of beta-amylase from trophozoites of Entamoeba invadens (1996), Mol. Biochem. Parasitol., 83, 175-181.
[Dicko 1999] Dicko, M.H.; Searle-van Leeuwen, M.J.F.; Beldman, G.; Quedraogo, O.G.; Hilhorst, R.; Traore, A.S. Purification and characterization of beta-amylase from Curculigo pilosa (1999), Appl. Microbiol. Biotechnol., 52, 802-805.
[Sohn 1996] Sohn, C.B.; Lee, S.M.; Kim, M.H.; Ko, J.H.; Kim, K.S.; Chang, J.E.; Ahn, Y.K.; Kim, C.H Purification and charactarization of beta-amylase from Bacillus polymyxa No. 26-1 (1996), J. Food Sci., 61, 230-234.
[Ray 2000] Ray, R.R. Purification and characterization of extracellular beta-amylase of Bacillus megaterium B6 (2000), Acta Microbiol. Immunol. Hung., 47, 29-40.
[Geoffriau 2005] Geoffriau, E.; Suel, A.; Briard, M.; Peron, J.Y.; Garay, O.J. Evolution of amylase activity in tuberous-rooted chervil (Chaerophyllum bulbosum L.) roots during storage at various temperatures (2005), Acta Hortic., 682, 1153-1157.
[Ray 2004] Ray, R.R. beta-Amylases from various fungal strains. A review (2004), Acta Microbiol. Immunol. Hung., 51, 85-95.
[Badau 2006] Badau, M.H.; Jideani, I.A.; Nkama, I. Amylase activities and values in hot and cold water extracts of pearl millet (2006), J. Appl. Glycosci., 53, 1-6.
[Dicko 2006] Dicko, M.H.; Gruppen, H.; Zouzouho, O.C.; Traore, A.S.; van Berkel, W.J.; Voragen, A.G. Effects of germination on the activities of amylases and phenolic enzymes in Sorghum varieties grouped according to food end-use properties (2006), J. Sci. Food Agric., 86, 953-963.
[Kaplan 2006] Kaplan, F.; Sung, D.Y.; Guy, C.L. Roles of beta-amylase and starch breakdown during temperature stress (2006), Physiol. Plant., 126, 120-128.
[Todaka 2007] Todaka, D.; Kanekatsu, M. Analytical method for detection of beta -amylase isozymes in dehydrated cucumber cotyledons by using two-dimensional polyacrylamide gel electrophoresis (2007), Anal. Biochem., 365, 277-279.
[Ray 1996] Ray, R.R.; Jana, S.C.; Nanda, G. Induction and carbon catabolite repression in the biosynthesis of beta-amylase by Bacillus megaterium B6 (1996), Biochem. Mol. Biol. Int., 38, 223-230.
[Ray 1994] Ray, R.R.; Jana, S.C.; Nanda, G. Biochemical approaches of increasing thermostability of beta-amylase from Bacillus megaterium B6 (1994), FEBS Lett., 356, 30-32.
[Chiba 2006] Chiba, Y.; Kuwashima, T. Purification and characterization of alkali-stable beta-amylase from Chinese yam (Nagaimo) tuber (2006), J. Appl. Glycosci., 53, 273-275.
[Peroni 2008] Peroni, F.H.; Koike, C.; Louro, R.P.; Purgatto, E.; do Nascimento, J.R.; Lajolo, F.M.; Cordenunsi, B.R. Mango starch degradation. II. The binding of alpha-amylase and beta-amylase to the starch granule (2008), J. Agric. Food Chem., 56, 7416-7421.
[Chao 2010] Chao, W.S.; Serpe, M.D. Changes in the expression of carbohydrate metabolism genes during three phases of bud dormancy in leafy spurge (2010), Plant Mol. Biol., 73, 227-239.
[Comfort 2008] Comfort, D.A.; Chou, C.J.; Conners, S.B.; VanFossen, A.L.; Kelly, R.M. Functional-genomics-based identification and characterization of open reading frames encoding alpha-glucoside-processing enzymes in the hyperthermophilic archaeon Pyrococcus furiosus (2008), Appl. Environ. Microbiol., 74, 1281-1283.
[Jeon 2014] Jeon, E.J.; Jung, J.H.; Seo, D.H.; Jung, D.H.; Holden, J.F.; Park, C.S. Bioinformatic and biochemical analysis of a novel maltose-forming alpha-amylase of the GH57 family in the hyperthermophilic archaeon Thermococcus sp. CL1 (2014), Enzyme Microb. Technol., 60, 9-15.
[Hidalgo 2013] Hidalgo, A.; Brusco, M.; Plizzari, L.; Brandolini, A. Polyphenol oxidase, alpha-amylase and beta-amylase activities of Triticum monococcum, Triticum turgidum and Triticum aestivum: a two-year study (2013), J. Cereal Sci., 58, 51-58.
[Sagu 2015] Sagu, S.T.; Nso, E.J.; Homann, T.; Kapseu, C.; Rawel, H.M. Extraction and purification of beta-amylase from stems of Abrus precatorius by three phase partitioning (2015), Food Chem., 183, 144-153 .